Organism: Homo sapiens

Regulation collected from pathway and interaction resources:
1. AR (Androgen receptor) regulates transcription of [this gene product] [HTRIdb; PMID 20610535]
2. ESR1 (Estrogen receptor) regulates transcription of [this gene product] [HTRIdb; PMID 18414489]
3. MYC (Myc proto-oncogene protein) regulates transcription of [this gene product] [HTRIdb; PMID 18414489]
4. Binding partners, no direction known: RARS1 [HINT, IntAct; PMID 33961781, 32296183]

Intercellular roles and location: intracellular

Target: VMA22
Identifier: Q96NT0
Protein name: Vacuolar ATPase assembly protein VMA22